(Fuc)1 (Gal)4 (GlcNAc)6 (Man)3 (Neu5Ac)4
KEGG glycan G11864

Properties:
* Mass: 3683.4
* Composition: (Fuc)1 (Gal)4 (GlcNAc)6 (Man)3 (Neu5Ac)4

Cross-references:
* CCSD
* GlyTouCan: G46807BA
* JCGGDB: JCGG-STR015723
